# TNFSF13B
Type: protein
Organism: Homo sapiens
Identifier: Q9Y275
Protein name: Tumor necrosis factor ligand superfamily member 13B

Targets:
1. TNFSF13B up-regulates TNFRSF13B by binding. PMID 10956646
2. TNFSF13B up-regulates the activity of TNFRSF13C by binding. PMID 15851487, PMID 15644327